chalcone 4'-O-glucosyltransferase
EC 2.4.1.286
Class: Transferases > Glycosyltransferases > Hexosyltransferases
Systematic name: UDP-alpha-D-glucose:2',4,4',6'-tetrahydroxychalcone 4'-O-beta-D-glucosyltransferase
Also called: 4'CGT

Reaction
  (1) UDP-alpha-D-glucose + naringenin chalcone = UDP + 2',4,4',6'-tetrahydroxychalcone 4'-O-beta-D-glucoside
  (2) UDP-alpha-D-glucose + 2',3,4,4',6'-pentahydroxychalcone = UDP + 2',3,4,4',6'-pentahydroxychalcone 4'-O-beta-D-glucoside

Reactions in KEGG
  Naringenin chalcone + UDP-glucose <=> 2',4,4',6'-Tetrahydroxychalcone 4'-O-glucoside + UDP (R08006)
  Eriodictyol chalcone + UDP-glucose <=> 2',3,4,4',6'-Peptahydroxychalcone 4'-O-glucoside + UDP (R08007)

Substrates
  UDP-alpha-D-glucose; naringenin chalcone; 2',3,4,4',6'-pentahydroxychalcone

Products
  UDP; 2',4,4',6'-tetrahydroxychalcone 4'-O-beta-D-glucoside; 2',3,4,4',6'-pentahydroxychalcone 4'-O-beta-D-glucoside

Pathways
  Flavonoid biosynthesis (map00941)
  Biosynthesis of secondary metabolites (map01110)

Comment
  Isolated from the plant Antirrhinum majus (snapdragon). Involved in the biosynthesis of aurones, plant flavonoids that provide yellow color to the flowers.

Orthologs
  chalcone 4'-O-glucosyltransferase (K21372)

History
  EC 2.4.1.286 created 2012

References
  Ono E et al. Yellow flowers generated by expression of the aurone biosynthetic pathway. Proc Natl Acad Sci U S A 103:11075-80 (2006) PMID:16832053
